superoxide radicals degradation

Organism: Escherichia coli K-12 MG1655
Source: EcoCyc 27.1

Identifier: DETOX1-PWY
Synonyms: removal of superoxide radicals
Pathway class: Reactive Oxygen Species Degradation
Evidence: experimental

Summary:
General Background

All organisms living in an aerobic environment are exposed to reactive oxygen species (ROS) that are formed through metabolic processes and various environmental stresses such as drought, air pollutants, UV light and high light intensities, chilling temperatures and external chemicals [PMID 11997379]. For example, reactive oxygen species (ROS) are produced during the β-oxidation of fatty acids or as a result of photorespiration in photosynthetic organisms [PMID 8819328]. ROS such as superoxide and hydroxyl radicals as well as hydrogen peroxide can cause significant damage to proteins, nucleic acids and cell organelles. 

Most of the aerobic organisms have developed defense systems to face oxidative stress and to scavenge oxidative radicals in the form of enzymes that can detoxify ROS, such as superoxide dismutase (SOD) and catalase/hydroperoxidase (HP). SODs represent the first line of defense against ROS, converting superoxide radicals to hydrogen peroxide and water. SODs are differentiated with regard to their metal cofactor. There are iron-dependent, manganese-dependent and copper/zinc-dependent SODs, which differ not only in their metal cofactor, but also in their subcellular location. Catalase is second in the defense line against active oxygen, converting hydrogen peroxide into water and oxygen.

About This Pathway

Gram-negative bacteria commonly synthesize both cytoplasmic and periplasmic isozymes of SOD as their frontline defense against superoxide anion (O2-). E. coli contains two cytoplasmic SOD isozymes, one each of the manganese- and iron-cofactored types (MnSOD and FeSOD), and secretes a copper, zinc-cofactored enzyme (CuZnSOD) to the periplasm. Periplasmic superoxide may be generated by autooxidation of dihydromenaquinone in the cytoplasmic membrane [PMID 16923900]. 

In E. coli, the MnSOD and FeSOD enzymes (encoded by sodA and sodB, respectively) are structurally and kinetically similar. Unlike MnSOD and FeSOD, CuZnSOD is monomeric [PMID 7589534, 9003353]. Regulation of the three enzymes is complex. Under anaerobic conditions, FeSOD is the only superoxide dismutase enzyme present in E. coli [PMID 321433, 8002590]. MnSOD is induced by aerobic growth and a variety of environmental stress conditions. CuZnSOD constitutes only a small fraction of superoxide dismutase activity in the cell; its expression is induced in stationary phase [PMID 8626323]. 

In E. coli, with rising H2O2 concentration, catalase is strongly induced and becomes the primary scavenging enzyme. E. coli expresses two catalases, known as HPI and HPII, that are encoded by katG and katE, respectively. While katG katE mutants could not degrade millimolar concentrations of H2O2, they were subsequently found to retain the ability to degrade H2O2 when it was present at low micromolar concentrations [PMID 11717276]. This residual activity is due to an enzyme known as alkylhydroperoxide reductase (Ahp). This two-component enzyme had originally been identified as a scavenger of organic hydroperoxides [PMID 2643600]. 

SOD mutants of E. coli are unable to perform normal sulfur metabolism. Both SOD and catalase/peroxidase mutants of E. coli are incapable of synthesizing aromatic products, including amino acids [PMID 18173371]. 

SoxRS regulon is turned on by any condition that increases superoxide radical production in E. coli. One of its products is Mn-SOD. Another independent regulon turned on in response to H2O2 is referred to as the OxyR regulon [PMID 9228011].

Reviews: [PMID 9228011, 18173371]

Reactions in order:
1. 2 H+ + 2 superoxide => hydrogen peroxide + oxygen (EC 1.15.1.1; SUPEROX-DISMUT-RXN; location: cytosol, periplasmic space (sensu Gram-negative Bacteria))
   enzyme: superoxide dismutase, encoded by sodB (b1656); cofactors: Fe3+; inhibited by azide, hydrogen peroxide; evidence: experimental, PMID 2186704, 6330047, 3011417, 9125513, 9125514, 12392545. Note: The enzyme was first purified from E. coli B [PMID 4352182, 184081, 213023, 3552043, 2669953].  Detailed kinetic analysis was performed on an E. coli enzyme obtained from a commercial source.
   enzyme: superoxide dismutase, encoded by sodA (b3908); cofactors: Mn2+; inhibited by azide; evidence: experimental, PMID 330499, 6309739, 9220980, 11294629, 11141052, 12392545. Note: The enzyme was originally purified from E. coli B [PMID 4921969, 4196244, 4580575].
   enzyme: superoxide dismutase, encoded by sodC (b1646); cofactors: Cu2+; inhibited by cyanide, diethyldithiocarbamate; evidence: experimental, PMID 8791100, 7929223, 9003353
2. 2 hydrogen peroxide => 2 H2O + oxygen (EC 1.11.1.6, 1.11.1.21; CATAL-RXN)
   enzyme: catalase, encoded by katE (b1732); cofactors: cis heme d; inhibited by cyanide; Km hydrogen peroxide 86500 µM; evidence: experimental, PMID 18553439, 3019370, 7601091, 8980649, 9659382. Note: The enzyme was first purified from E. coli B [PMID 115870].
   enzyme: catalase, encoded by katG (b3942); cofactors: ferroheme b; Km hydrogen peroxide 5900 µM; kcat hydrogen peroxide 5300 /s; evidence: experimental, PMID 3886630, 2223011, 10801338, 15147967, 18413236, 18178143, 3019370. Note: The enzyme was first purified from E. coli B [PMID 374409].  Detailed kinetic analysis over a range of pH values revealed that the pH optimum of 6.5 represents the intersection of the optimum for binding and the optimum for catalysis [PMID 18413236].
   enzyme: catalase, encoded by adeD (b3665); cofactors: Fe2+; Km hydrogen peroxide 9000 µM; kcat hydrogen peroxide 200 /s; evidence: experimental, PMID 21998098

Genes (6): sodB, sodA, sodC, katE, katG, adeD
